MNXR169053: reaction in the MetaNetX namespace

Reaction: a tetradecanoate ester (MNXM161499) + H2O (WATER) = tetradecanoate (MNXM314) + an aliphatic alcohol (MNXM94387)
Not balanced or not checked.

The same reaction in each source database:
- Rhea 47388: a tetradecanoate ester + H2O = an aliphatic alcohol + tetradecanoate + H(+)
